Relations of Homo sapiens SFTA3 in Comparative Toxicogenomics Database, through Pathway Commons

SFTA3 is affected by 2-palmitoylglycerol [PMID 37199045]; aflatoxin B1 [PMID 27153756]; benzo[a]pyrene [PMID 27901495]; decabromodiphenyl ether [PMID 24834073]; dimethyl sulfoxide [PMID 24834073]; valproic acid [PMID 29154799].